A KEGG ortholog group

## Functional classification
KEGG Orthology (KO) > Not Included in Pathway or Brite > Unclassified: metabolism > Enzymes with EC numbers
Enzymes > 1. Oxidoreductases > 1.7  Acting on other nitrogenous compounds as donors > 1.7.1  With NAD+ or NADP+ as acceptor > 1.7.1.6  this ortholog

This ortholog is azobenzene reductase.
KEGG ortholog K03206
Symbol: azr
EC: 1.7.1.6

## Genes in model organisms
Bacillus subtilis subsp. subtilis 168: yhdA

## Cross-references
COG: COG0431
GO: 0050446

## References
Suzuki Y et al. Molecular cloning and characterization of the gene coding for azoreductase from Bacillus sp. OY1-2 isolated from soil. J Biol Chem 276:9059-65 (2001) doi:10.1074/jbc.M008083200
